TIGD6: innate immunity interactions
Curated in InnateDB. Organism: Homo sapiens.

EGR1 interacts with TIGD6 (physical association; TIGD6 dna). chromatin immunoprecipitation assay, prostate cancer cell line, PMID 19032775